Drug: Parapenzolate bromide (USAN/INN)
KEGG drug D05360

Properties
* Formula: C21H26NO3. Br
* Exact mass: 419.1096
* Mol weight: 420.34

Efficacy
* Antispasmodic, Muscarinic acetylcholine receptor antagonist

Pathways of the targets
* Neuroactive ligand-receptor interaction (hsa04080)
* Cholinergic synapse (hsa04725)

Classification
* Target-based classification of drugs > G Protein-coupled receptors > Rhodopsin family > Acetylcholine (muscarinic) > CHRM

Cross-references
* CAS: 5634-41-3
* PubChem: 47207041
* LigandBox: D05360
* J-GLOBAL: J244.725H
